One subsystem of Curated model of A. baumannii ATCC 19606 (BioModels MODEL2406250008), a genome-scale metabolic model of Acinetobacter baumannii ATCC 19606 = CIP 70.34 = JCM 6841: 14 reactions and 13 genes.

1. Phosphoenolpyruvate:UDP-N-acetyl-D-glucosamine 1-carboxyvinyl-transferase, EC 2.5.1.7
   UDP-N-acetyl-alpha-D-glucosamine + Phosphoenolpyruvate -> UDP-N-acetyl-3-(1-carboxyvinyl)-D-glucosamine + Orthophosphate  (cytoplasm)
   Genes: PROKKA_00513

2. UDP-N-acetylmuramate:NADP+ oxidoreductase, EC 1.3.1.98
   UDP-N-acetyl-3-(1-carboxyvinyl)-D-glucosamine + NADPH + H+ -> UDP-N-acetylmuramate + NADP+  (cytoplasm)
   Genes: PROKKA_02600

3. UDP-N-acetylmuramate:L-alanine ligase (ADP-forming), EC 6.3.2.8
   UDP-N-acetylmuramate + L-Alanine + ATP -> ADP + Orthophosphate + UDP-N-acetylmuramoyl-L-alanine  (cytoplasm)
   Genes: PROKKA_01235

4. UDP-N-acetylmuramoyl-L-alanine:D-glutamate ligase(ADP-forming), EC 6.3.2.9
   UDP-N-acetylmuramoyl-L-alanine + D-Glutamate + ATP -> UDP-N-acetylmuramoyl-L-alanyl-D-glutamate + ADP + Orthophosphate  (cytoplasm)
   Genes: PROKKA_00879

5. UDP-N-acetylmuramoyl-L-alanyl-D-glutamate:(L)-meso-2,6-diaminoheptanedioate gamma-ligase (ADP-forming), EC 6.3.2.13
   UDP-N-acetylmuramoyl-L-alanyl-D-glutamate + meso-2,6-Diaminoheptanedioate + ATP -> UDP-N-acetylmuramoyl-L-alanyl-D-gamma-glutamyl-meso-2,6-diaminopimelate + ADP + Orthophosphate  (cytoplasm)
   Genes: PROKKA_01443

6. UDP-N-acetylmuramoyl-L-alanyl-D-glutamyl-meso-2,6-diaminoheptanedioate:D-alanyl-D-alanine ligase(ADP-forming), EC 6.3.2.10
   UDP-N-acetylmuramoyl-L-alanyl-D-gamma-glutamyl-meso-2,6-diaminopimelate + D-Alanyl-D-alanine + ATP -> UDP-N-acetylmuramoyl-L-alanyl-D-glutamyl-6-carboxy-L-lysyl-D-alanyl-D-alanine + ADP + Orthophosphate  (cytoplasm)
   Genes: PROKKA_01444

7. UDP-N-acetylmuramoyl-L-alanyl-gamma-D-glutamyl-meso-2,6-diaminopimeloyl-D-alanyl-D-alanine:undecaprenyl-phosphate phospho-N-acetylmuramoyl-pentapeptide-transferase, EC 2.7.8.13
   UDP-N-acetylmuramoyl-L-alanyl-D-glutamyl-6-carboxy-L-lysyl-D-alanyl-D-alanine + Undecaprenyl phosphate -> Undecaprenyl-diphospho-N-acetylmuramoyl-L-alanyl-D-glutamyl-meso-2,6-diaminopimeloyl-D-alanyl-D-alanine + UMP  (cytoplasm)
   Genes: PROKKA_01445

8. UDP-N-acetyl-D-glucosamine:undecaprenyl-diphospho-N-acetylmuramoyl-L-alanyl-gamma-D-glutamyl-meso-2,6-diaminopimeloyl-D-alanyl-D-alanine 4-beta-N-acetylglucosaminlytransferase, EC 2.4.1.227
   Undecaprenyl-diphospho-N-acetylmuramoyl-L-alanyl-D-glutamyl-meso-2,6-diaminopimeloyl-D-alanyl-D-alanine + UDP-N-acetyl-alpha-D-glucosamine -> Undecaprenyl-diphospho-N-acetylmuramoyl-(N-acetylglucosamine)-L-alanyl-D-glutamyl-meso-2,6-diaminopimeloyl-D-alanyl-D-alanine + UDP  (cytoplasm)
   Genes: PROKKA_01236

9. Peptidoglycan glycosyltransferase, EC 2.4.1.129
   1000 Undecaprenyl-diphospho-N-acetylmuramoyl-(N-acetylglucosamine)-L-alanyl-D-glutamyl-meso-2,6-diaminopimeloyl-D-alanyl-D-alanine -> 1000 di-trans,poly-cis-Undecaprenyl diphosphate + [GlcNAc-(1->4)-Mur2Ac(oyl-L-Ala-g-D-Glu-A2pm-D-Ala-D-Ala)]n-diphosphoundecaprenol  (cytoplasm)
   Genes: PROKKA_02343

10. undecaprenyl-diphosphate phosphohydrolase, EC 3.6.1.27
   di-trans,poly-cis-Undecaprenyl diphosphate + H2O -> Undecaprenyl phosphate + Orthophosphate  (cytoplasm)
   Genes: PROKKA_01825

11. glutamine synthetase, EC 6.3.1.2
   Undecaprenyl-diphospho-N-acetylmuramoyl-(N-acetylglucosamine)-L-alanyl-D-glutamyl-meso-2,6-diaminopimeloyl-D-alanyl-D-alanine + ATP + Ammonia -> Undecaprenyl-diphospho-N-acetylmuramoyl-(N-acetylglucosamine)-L-alanyl-D- glutaminyl-meso-2,6-diaminopimeloyl-D-alanyl-D-alanine + ADP + Orthophosphate  (cytoplasm)
   Genes: PROKKA_02198 or PROKKA_02507

12. L-Alanyl-tRNA:UDP-N-acetylmuramoyl-L-alanyl-D- glutamyl-L-lysyl-D- alanyl-D-alanine N6-alanyltransferase, EC 2.3.2.10
   5 Glycine + Undecaprenyl-diphospho-N-acetylmuramoyl-(N-acetylglucosamine)-L-alanyl-D- glutaminyl-meso-2,6-diaminopimeloyl-D-alanyl-D-alanine -> Undecaprenyl-diphospho-N-acetylmuramoyl-(N-acetylglucosamine)-L-alanyl-D-isoglutaminyl-L-lysyl-(glycyl)5-D-alanyl-D-alanine  (cytoplasm)

13. D-alanine:D-alanine ligase (ADP-forming), EC 6.3.2.4
   2 D-Alanine + ATP -> D-Alanyl-D-alanine + ADP + Orthophosphate  (cytoplasm)
   Genes: PROKKA_01234

14. D-Alanine:2-oxoglutarate aminotransferase, EC 2.6.1.21
   Peptidoglycan precursor [cytoplasm] + D-Alanine [cytoplasm] -> 0.9208 Peptidoglycan (biomass component) [cytoplasm] + 0.8 External D-Alanine [extracellular]

Genes: PROKKA_00513, PROKKA_01234, PROKKA_00879, PROKKA_01443, PROKKA_02600, PROKKA_01235, PROKKA_02343, PROKKA_01444, PROKKA_01236, PROKKA_01825, PROKKA_01445, PROKKA_02198, PROKKA_02507

Subsystem: Peptidoglycan biosynthesis